LPA: pathway-derived functional interactions
Reactome functional interaction network. Organism: Homo sapiens.

- LPA is functionally linked, without direction, to [same complex, shared input] APOB, ITGAM, ITGB2.